Regulon: LFY regulon (part 3 of 7)
Species: Arabidopsis thaliana
Database: PlantRegMap
Regulator gene: AT5G61850, floral meristem identity control protein LEAFY (LFY)

- AP19 (AT2G17380), associated protein 19: ChIP-seq (seedling)
- AKR2B (AT2G17390), ankyrin repeat-containing 2B: ChIP-seq (seedling)
- AT2G17525, Pentatricopeptide repeat (PPR) superfamily protein: ChIP-seq (seedling)
- AT2G17670, Tetratricopeptide repeat (TPR)-like superfamily protein: ChIP-seq (seedling)
- STY8 (AT2G17700), ACT-like protein tyrosine kinase family protein: ChIP-seq (seedling)
- ERD7 (AT2G17840), Senescence/dehydration-associated protein-like protein: ChIP-seq (seedling)
- AT2G17930, Phosphatidylinositol 3- and 4-kinase family protein with FAT domain-containing protein: ChIP-seq (seedling)
- AT2G17940, WEB family protein (DUF827): ChIP-seq (seedling)
- ATSLY1 (AT2G17980), Sec1/munc18-like (SM) proteins superfamily: ChIP-seq (seedling)
- MSRA5 (AT2G18030), Peptide methionine sulfoxide reductase family protein: ChIP-seq (seedling)
- PIN1AT (AT2G18040), peptidylprolyl cis/trans isomerase, NIMA-interacting 1: ChIP-seq (seedling)
- AT2G18193, P-loop containing nucleoside triphosphate hydrolases superfamily protein: ChIP-seq (seedling)
- AT2G18220, Noc2p family: ChIP-seq (seedling)
- PPa2 (AT2G18230), pyrophosphorylase 2: ChIP-seq (seedling)
- AT2G18340, late embryogenesis abundant domain-containing protein / LEA domain-containing protein: ChIP-seq (seedling)
- AT2G18400, ribosomal protein L6 family protein: ChIP-seq (seedling)
- AT2G18410, elongator complex protein: ChIP-seq (seedling)
- SDH1-2 (AT2G18450), succinate dehydrogenase 1-2: ChIP-seq (seedling)
- LCV3 (AT2G18460), uncharacterized protein: ChIP-seq (seedling)
- AT2G18740, Small nuclear ribonucleoprotein family protein: ChIP-seq (seedling)
- AT2G18840, Integral membrane Yip1 family protein: ChIP-seq (seedling)
- AT2G18876, Afadin/alpha-actinin-binding protein: ChIP-seq (seedling)
- SLP3 (AT2G19170), subtilisin-like serine protease 3: ChIP-seq (seedling)
- AT2G19340, Oligosaccharyltransferase complex/magnesium transporter family protein: ChIP-seq (seedling)
- AT2G19350, transmembrane protein (DUF872): ChIP-seq (seedling)
- AT2G19380, RNA recognition motif (RRM)-containing protein: ChIP-seq (seedling)
- KEA4 (AT2G19600), K+ efflux antiporter 4: ChIP-seq (seedling)
- AT2G19630, F-box and associated interaction domains-containing protein: ChIP-seq (seedling)
- ASHR2 (AT2G19640), ASH1-related protein 2: ChIP-seq (seedling)
- PRMT1A (AT2G19670), protein arginine methyltransferase 1A: ChIP-seq (seedling)
- AT2G19680, Mitochondrial ATP synthase subunit G protein: ChIP-seq (seedling)
- MIOX2 (AT2G19800), myo-inositol oxygenase 2: ChIP-seq (seedling)
- AT2G19870, tRNA/rRNA methyltransferase (SpoU) family protein: ChIP-seq (seedling)
- AT2G19910, RNA-dependent RNA polymerase family protein: ChIP-seq (seedling)
- ALE2 (AT2G20300), Protein kinase superfamily protein: ChIP-seq (seedling)
- AT2G20410, RNA-binding ASCH domain protein: ChIP-seq (seedling)
- AT2G20480, uncharacterized protein: ChIP-seq (seedling)
- NOP10 (AT2G20490), nucleolar RNA-binding Nop10p family protein: ChIP-seq (seedling)
- AT2G20515, pollen Ole e I family allergen protein: ChIP-seq (seedling)
- MEF21 (AT2G20540), mitochondrial editing factor 21: ChIP-seq (seedling)
- AT2G20560, DNAJ heat shock family protein: ChIP-seq (seedling)
- AT2G20562, taximin: ChIP-seq (seedling)
- RPN1A (AT2G20580), 26S proteasome regulatory subunit S2 1A: ChIP-seq (seedling)
- SUR1 (AT2G20610), Tyrosine transaminase family protein: ChIP-seq (seedling)
- PIA1 (AT2G20630), Ankyrin repeat family protein: ChIP-seq (seedling)
- AT2G20635, protein kinase and Mad3-BUB1-I domain-containing protein: ChIP-seq (seedling)
- AT2G20690, lumazine-binding family protein: ChIP-seq (seedling)
- AT2G20723, ncRNA: ChIP-seq (seedling)
- AT2G20740, Tetraspanin family protein: ChIP-seq (seedling)
- AT2G20790, clathrin adaptor complexes medium subunit family protein: ChIP-seq (seedling)
- QWRF3 (AT2G20815), QWRF motif protein (DUF566): ChIP-seq (seedling)
- AT2G20830, folic acid binding / transferase: ChIP-seq (seedling)
- AT2G20920, chaperone (DUF3353): ChIP-seq (seedling)
- AT2G21090, Pentatricopeptide repeat (PPR-like) superfamily protein: ChIP-seq (seedling)
- XCT (AT2G21150), XAP5 family protein: ChIP-seq (seedling)
- AT2G21195, uncharacterized protein: ChIP-seq (seedling)
- AT2G21200, SAUR-like auxin-responsive protein family: ChIP-seq (seedling)
- UFD1 (AT2G21270), ubiquitin fusion degradation 1: ChIP-seq (seedling)
- FBA1 (AT2G21330), fructose-bisphosphate aldolase 1: ChIP-seq (seedling)
- XK-1 (AT2G21370), xylulose kinase-1: ChIP-seq (seedling)
- AT2G21385, uncharacterized protein: ChIP-seq (seedling)
- AT2G21520, Sec14p-like phosphatidylinositol transfer family protein: ChIP-seq (seedling)
- AT2G21550, Bifunctional dihydrofolate reductase/thymidylate synthase: ChIP-seq (seedling)
- AT2G21640, marker for oxidative stress response protein: ChIP-seq (seedling)
- GRP7 (AT2G21660), cold, circadian rhythm, and rna binding 2: ChIP-seq (seedling)
- AT2G21670, tRNA-Leu: ChIP-seq (seedling)
- EC1.3 (AT2G21750), Egg cell-secreted protein (DUF1278): ChIP-seq (seedling)
- AT2G21760, pseudo: ChIP-seq (seedling)
- AT2G21960, uncharacterized protein: ChIP-seq (seedling)
- AT2G22080, uncharacterized protein: ChIP-seq (seedling)
- CSI1 (AT2G22125), binding protein: ChIP-seq (seedling)
- PLAT2 (AT2G22170), Lipase/lipooxygenase, PLAT/LH2 family protein: ChIP-seq (seedling)
- AT2G22230, Thioesterase superfamily protein: ChIP-seq (seedling)
- MIPS2 (AT2G22240), myo-inositol-1-phosphate synthase 2: ChIP-seq (seedling)
- AT2G22241, uncharacterized protein: ChIP-seq (seedling)
- AT2G22370, mediator of RNA polymerase II transcription subunit: ChIP-seq (seedling)
- AT2G22400, S-adenosyl-L-methionine-dependent methyltransferases superfamily protein: ChIP-seq (seedling)
- HB6 (AT2G22430), homeobox protein 6: ChIP-seq (seedling)
- AT2G22482, ncRNA: ChIP-seq (seedling)
- AT2G22530, Alkaline-phosphatase-like family protein: ChIP-seq (seedling)
- NIC1 (AT2G22570), nicotinamidase 1: ChIP-seq (seedling)
- AT2G22610, Di-glucose binding protein with Kinesin motor domain-containing protein: ChIP-seq (seedling)
- AT2G22650, FAD-dependent oxidoreductase family protein: ChIP-seq (seedling)
- AT2G22660, DNA-binding protein, putative (duplicated DUF1399): ChIP-seq (seedling)
- AT2G22795, uncharacterized protein: ChIP-seq (seedling)
- SQE2 (AT2G22830), squalene epoxidase 2: ChIP-seq (seedling)
- NAGS1 (AT2G22910), N-acetyl-l-glutamate synthase 1: ChIP-seq (seedling)
- SCPL13 (AT2G22980), serine carboxypeptidase-like 13: ChIP-seq (seedling)
- SNG1 (AT2G22990), sinapoylglucose 1: ChIP-seq (seedling)
- scpl10 (AT2G23000), serine carboxypeptidase-like 10: ChIP-seq (seedling)
- CKA3 (AT2G23080), Protein kinase superfamily protein: ChIP-seq (seedling)
- AT2G23118, uncharacterized protein: ChIP-seq (seedling)
- AGP17 (AT2G23130), arabinogalactan protein 17: ChIP-seq (seedling)
- CYP96A1 (AT2G23180), cytochrome P450, family 96, subfamily A, polypeptide 1: ChIP-seq (seedling)
- ATRER1C1 (AT2G23310), Rer1 family protein: ChIP-seq (seedling)
- PAB4 (AT2G23350), poly(A) binding protein 4: ChIP-seq (seedling)
- AT2G23360, filament-like protein (DUF869): ChIP-seq (seedling)
- XLG1 (AT2G23460), extra-large G-protein 1: ChIP-seq (seedling)
- ACL (AT2G23600), acetone-cyanohydrin lyase: ChIP-seq (seedling)
- MES3 (AT2G23610), methyl esterase 3: ChIP-seq (seedling)
- YCF37 (AT2G23670), homolog of Synechocystis YCF37: ChIP-seq (seedling)
- AT2G23680, Cold acclimation protein WCOR413 family: ChIP-seq (seedling)
- AT2G23790, calcium uniporter (DUF607): ChIP-seq (seedling)
- AT2G24360, Protein kinase superfamily protein: ChIP-seq (seedling)
- AT2G24400, SAUR-like auxin-responsive protein family: ChIP-seq (seedling)
- AT2G24440, selenium binding protein: ChIP-seq (seedling)
- RPA2 (AT2G24490), replicon protein A2: ChIP-seq (seedling)
- FZF (AT2G24500), Zinc finger protein 622: ChIP-seq (seedling)
- AT2G24550, major centromere autoantigen B-like protein: ChIP-seq (seedling)
- AT2G24645, Transcriptional factor B3 family protein: ChIP-seq (seedling)
- ARF3 (AT2G24765), ADP-ribosylation factor 3: ChIP-seq (seedling)
- AT2G24860, DnaJ/Hsp40 cysteine-rich domain superfamily protein: ChIP-seq (seedling)
- ENODL14 (AT2G25060), early nodulin-like protein 14: ChIP-seq (seedling)
- AT2G25210, Ribosomal protein L39 family protein: ChIP-seq (seedling)
- CCP3 (AT2G25240), Serine protease inhibitor (SERPIN) family protein: ChIP-seq (seedling)
- AT2G25250, serine/arginine repetitive matrix-like protein: ChIP-seq (seedling)
- AT2G25280, AmmeMemoRadiSam system protein B: ChIP-seq (seedling)
- AT2G25460, EEIG1/EHBP1 protein amino-terminal domain protein: ChIP-seq (seedling)
- CESA10 (AT2G25540), cellulose synthase A catalytic subunit 3 UDP-forming-like protein: ChIP-seq (seedling)
- AT2G25610, ATPase, F0/V0 complex, subunit C protein: ChIP-seq (seedling)
- AT2G25670, uncharacterized protein: ChIP-seq (seedling)
- AT2G25690, DUF581 family protein, putative (DUF581): ChIP-seq (seedling)
- HCS1 (AT2G25710), holocarboxylase synthase 1: ChIP-seq (seedling)
- AT2G25830, YebC-like protein: ChIP-seq (seedling)
- AT2G25964, uncharacterized protein: ChIP-seq (seedling)
- BRIZ2 (AT2G26000), zinc finger (C3HC4-type RING finger) family protein: ChIP-seq (seedling)
- AT2G26050, hypothetical protein (DUF1644): ChIP-seq (seedling)
- AT2G26200, S-adenosyl-L-methionine-dependent methyltransferases superfamily protein: ChIP-seq (seedling)
- AT2G26240, Transmembrane proteins 14C: ChIP-seq (seedling)
- AT2G26267: ChIP-seq (seedling)
- FAP2 (AT2G26310), Chalcone-flavanone isomerase family protein: ChIP-seq (seedling)
- AT2G26390, Serine protease inhibitor (SERPIN) family protein: ChIP-seq (seedling)
- AT2G26511: ChIP-seq (seedling)
- RPN13 (AT2G26590), regulatory particle non-ATPase 13: ChIP-seq (seedling)
- AT2G26780, ARM repeat superfamily protein: ChIP-seq (seedling)
- TIL2 (AT2G27120), DNA polymerase epsilon catalytic subunit: ChIP-seq (seedling)
- AT2G27360, GDSL-like Lipase/Acylhydrolase superfamily protein: ChIP-seq (seedling)
- NF-YB11 (AT2G27470), nuclear factor Y, subunit B11: ChIP-seq (seedling)
- AT2G27480, Calcium-binding EF-hand family protein: ChIP-seq (seedling)
- ATCOAE (AT2G27490), dephospho-CoA kinase family: ChIP-seq (seedling)
- AT2G27730, copper ion binding protein: ChIP-seq (seedling)
- AT2G27750, Surfeit locus protein 6: ChIP-seq (seedling)
- IPT2 (AT2G27760), tRNAisopentenyltransferase 2: ChIP-seq (seedling)
- AT2G27800, Tetratricopeptide repeat (TPR)-like superfamily protein: ChIP-seq (seedling)
- AT2G27950, Ring/U-Box superfamily protein: ChIP-seq (seedling)
- AT2G28050, Pentatricopeptide repeat (PPR) superfamily protein: ChIP-seq (seedling)
- AT2G28080, UDP-Glycosyltransferase superfamily protein: ChIP-seq (seedling)
- AT2G28430, zinc finger, C3HC4 type family protein: ChIP-seq (seedling)
- RAD51B (AT2G28560), DNA repair (Rad51) family protein: ChIP-seq (seedling)
- AT2G28580, transmembrane protein, putative (DUF247): ChIP-seq (seedling)
- AT2G28590, Protein kinase superfamily protein: ChIP-seq (seedling)
- AT2G28605, Photosystem II reaction center PsbP family protein: ChIP-seq (seedling)
- AT2G28720, Histone superfamily protein: ChIP-seq (seedling)
- ALB3 (AT2G28800), 63 kDa inner membrane family protein: ChIP-seq (seedling)
- PUB12 (AT2G28830), armadillo/beta-catenin repeat protein: ChIP-seq (seedling)
- OEP16-1 (AT2G28900), outer plastid envelope protein 16-1: ChIP-seq (seedling)
- AT2G29170, NAD(P)-binding Rossmann-fold superfamily protein: ChIP-seq (seedling)
- HAI3 (AT2G29380), highly ABA-induced PP2C protein 3: ChIP-seq (seedling)
- GSTU7 (AT2G29420), glutathione S-transferase tau 7: ChIP-seq (seedling)
- GSTU5 (AT2G29450), glutathione S-transferase tau 5: ChIP-seq (seedling)
- AT2G29520, tRNA-Val: ChIP-seq (seedling)
- ENOC (AT2G29560), cytosolic enolase: ChIP-seq (seedling)
- AT2G29628, uncharacterized protein: ChIP-seq (seedling)
- JOSL (AT2G29640), JOSEPHIN-like protein: ChIP-seq (seedling)
- PHT4;1 (AT2G29650), phosphate transporter 4;1: ChIP-seq (seedling)
- ASA2 (AT2G29690), anthranilate synthase 2: ChIP-seq (seedling)
- AT2G29910, F-box/RNI-like superfamily protein: ChIP-seq (seedling)
- AT2G29970, Double Clp-N motif-containing P-loop nucleoside triphosphate hydrolases superfamily protein: ChIP-seq (seedling)
- AT2G30000, PHF5-like protein: ChIP-seq (seedling)
- UGT87A2 (AT2G30140), UDP-Glycosyltransferase superfamily protein: ChIP-seq (seedling)
- AT2G30150, UDP-Glycosyltransferase superfamily protein: ChIP-seq (seedling)
- U2B'' (AT2G30260), U2 small nuclear ribonucleoprotein B: ChIP-seq (seedling)
- AT2G30320, Pseudouridine synthase family protein: ChIP-seq (seedling)
- AT2G30430, uncharacterized protein: ChIP-seq (seedling)
- AT2G30505, Late embryogenesis abundant (LEA) hydroxyproline-rich glycoprotein family: ChIP-seq (seedling)
- CYP71A12 (AT2G30750), cytochrome P450 family 71 polypeptide: ChIP-seq (seedling)
- AT2G30780, Tetratricopeptide repeat (TPR)-like superfamily protein: ChIP-seq (seedling)
- AT2G30840, 2-oxoglutarate (2OG) and Fe(II)-dependent oxygenase superfamily protein: ChIP-seq (seedling)
- GSTF10 (AT2G30870), glutathione S-transferase PHI 10: ChIP-seq (seedling)
- SWAP70 (AT2G30880), Pleckstrin homology (PH) domain-containing protein: ChIP-seq (seedling)
- AT2G30930, uncharacterized protein: ChIP-seq (seedling)
- AT2G31005, uncharacterized protein: ChIP-seq (seedling)
- AT2G31010, Protein kinase superfamily protein: ChIP-seq (seedling)
- AT2G31130, uncharacterized protein: ChIP-seq (seedling)
- AT2G31140, Peptidase S24/S26A/S26B/S26C family protein: ChIP-seq (seedling)
- ERF15 (AT2G31230), ethylene-responsive element binding factor 15: ChIP-seq (seedling)
- APG9 (AT2G31260), autophagy 9 (APG9): ChIP-seq (seedling)
- CDT1A (AT2G31270), CDT1-like protein A: ChIP-seq (seedling)
- CPUORF7 (AT2G31280), transcription factor bHLH155-like protein: ChIP-seq (seedling)
- AT2G31335, uncharacterized protein: ChIP-seq (seedling)
- STH (AT2G31380), salt tolerance homologue: ChIP-seq (seedling)
- AT2G31725, FAM136A-like protein (DUF842): ChIP-seq (seedling)
- MRL7-L (AT2G31840), Thioredoxin superfamily protein: ChIP-seq (seedling)
- AT2G31850, uncharacterized protein: ChIP-seq (seedling)
- RAD50 (AT2G31970), DNA repair-recombination protein (RAD50): ChIP-seq (seedling)
- CYS2 (AT2G31980), PHYTOCYSTATIN 2: ChIP-seq (seedling)
- AT2G31981, uncharacterized protein: ChIP-seq (seedling)
- AT2G32315, ncRNA: ChIP-seq (seedling)
- AT2G32380, Transmembrane protein 97, Putative: ChIP-seq (seedling)
- AT2G32415, Polynucleotidyl transferase, ribonuclease H fold protein with HRDC domain-containing protein: ChIP-seq (seedling)
- ARASP (AT2G32480), chloroplastic membrane metallo proteases: ChIP-seq (seedling)
- CSLB03 (AT2G32530), cellulose synthase-like B3: ChIP-seq (seedling)
- AT2G32650, RmlC-like cupins superfamily protein: ChIP-seq (seedling)
- RLP23 (AT2G32680), receptor like protein 23: ChIP-seq (seedling)
- LUH (AT2G32700), LEUNIG-like protein: ChIP-seq (seedling)
- AT2G32710, Cyclin-dependent kinase inhibitor family protein: ChIP-seq (seedling)
- AT2G32760, UV radiation resistance-associated protein: ChIP-seq (seedling)
- AT2G32910, DCD (Development and Cell Death) domain protein: ChIP-seq (seedling)
- PDIL2-3 (AT2G32920), PDI-like 2-3: ChIP-seq (seedling)
- ZFN2 (AT2G32930), zinc finger nuclease 2: ChIP-seq (seedling)
- AT2G33140, tRNA-Met: ChIP-seq (seedling)
- HSP60-2 (AT2G33210), heat shock protein 60-2: ChIP-seq (seedling)
- AT2G33255, Haloacid dehalogenase-like hydrolase (HAD) superfamily protein: ChIP-seq (seedling)
- arpc2b (AT2G33385), actin-related protein C2B: ChIP-seq (seedling)
- AT2G33435, RNA-binding (RRM/RBD/RNP motifs) family protein: ChIP-seq (seedling)
- AT2G33510, ATP-dependent RNA helicase: ChIP-seq (seedling)
- AT2G33585, subtilisin-like protease: ChIP-seq (seedling)
- CRL1 (AT2G33590), NAD(P)-binding Rossmann-fold superfamily protein: ChIP-seq (seedling)
- AT2G33730, P-loop containing nucleoside triphosphate hydrolases superfamily protein: ChIP-seq (seedling)
- AT2G33735, Chaperone DnaJ-domain superfamily protein: ChIP-seq (seedling)
- AT2G33840, Tyrosyl-tRNA synthetase, class Ib, bacterial/mitochondrial: ChIP-seq (seedling)
- AT2G34240, ubiquitin carboxyl-terminal hydrolase-like protein, putative (Protein with domains of unknown function DUF627 and DUF632): ChIP-seq (seedling)
- AT2G34350, Nodulin-like / Major Facilitator Superfamily protein: ChIP-seq (seedling)
- AT2G34357, ARM repeat superfamily protein: ChIP-seq (seedling)
- AT2G34450, HMG-box (high mobility group) DNA-binding family protein: ChIP-seq (seedling)
- AT2G34460, NAD(P)-binding Rossmann-fold superfamily protein: ChIP-seq (seedling)
- AT2G34510, choice-of-anchor C domain protein, putative (Protein of unknown function, DUF642): ChIP-seq (seedling)
- AT2G34590, Transketolase family protein: ChIP-seq (seedling)
- AT2G34610, cotton fiber protein: ChIP-seq (seedling)
- EDA3 (AT2G34860), DnaJ/Hsp40 cysteine-rich domain superfamily protein: ChIP-seq (seedling)
- GDCH (AT2G35370), glycine decarboxylase complex H: ChIP-seq (seedling)
- AT2G35390, Phosphoribosyltransferase family protein: ChIP-seq (seedling)
- AT2G35410, RNA-binding (RRM/RBD/RNP motifs) family protein: ChIP-seq (seedling)
- AT2G35490, Plastid-lipid associated protein PAP / fibrillin family protein: ChIP-seq (seedling)
- AT2G35733, uncharacterized protein: ChIP-seq (seedling)
- AT2G35738, ncRNA: ChIP-seq (seedling)
- AT2G35742, ncRNA: ChIP-seq (seedling)
- AT2G35750, uncharacterized protein: ChIP-seq (seedling)
- AT2G35820, ureidoglycolate hydrolase: ChIP-seq (seedling)
- AT2G36140, tRNA-Asn: ChIP-seq (seedling)
- AT2G36200, P-loop containing nucleoside triphosphate hydrolases superfamily protein: ChIP-seq (seedling)
- ABI5 (AT2G36270), Basic-leucine zipper (bZIP) transcription factor family protein: ChIP-seq (seedling)
- SBE2.1 (AT2G36390), starch branching enzyme 2.1: ChIP-seq (seedling)
- TRM27 (AT2G36420), nucleolin-like protein: ChIP-seq (seedling)
- AT2G36430, transmembrane protein, putative (DUF247): ChIP-seq (seedling)
- FBA6 (AT2G36460), Aldolase superfamily protein: ChIP-seq (seedling)
- AT2G36550, haloacid dehalogenase-like hydrolase family protein: ChIP-seq (seedling)
- ProT3 (AT2G36590), proline transporter 3: ChIP-seq (seedling)
- DOGT1 (AT2G36800), don-glucosyltransferase 1: ChIP-seq (seedling)
- AT2G36810, ARM repeat superfamily protein: ChIP-seq (seedling)
- GSL8 (AT2G36850), glucan synthase-like 8: ChIP-seq (seedling)
- AT2G36920, B3 domain protein: ChIP-seq (seedling)
- SIGF (AT2G36990), RNApolymerase sigma-subunit F: ChIP-seq (seedling)
- AT2G37050, Leucine-rich repeat protein kinase family protein: ChIP-seq (seedling)
- RIP2 (AT2G37080), ROP interactive partner 3: ChIP-seq (seedling)
- AT2G37230, Tetratricopeptide repeat (TPR)-like superfamily protein: ChIP-seq (seedling)
- TTG2 (AT2G37260), WRKY family transcription factor family protein: ChIP-seq (seedling)
- AT2G37310, Pentatricopeptide repeat (PPR) superfamily protein: ChIP-seq (seedling)
- AT2G37320, Tetratricopeptide repeat (TPR)-like superfamily protein: ChIP-seq (seedling)
- ALS3 (AT2G37330), aluminum sensitive 3: ChIP-seq (seedling)
- RS2Z33 (AT2G37340), arginine/serine-rich zinc knuckle-containing protein 33: ChIP-seq (seedling)
- AT2G37362, ncRNA: ChIP-seq (seedling)
- TIM17-2 (AT2G37410), translocase inner membrane subunit 17-2: ChIP-seq (seedling)
- AT2G37500, arginine biosynthesis protein ArgJ family: ChIP-seq (seedling)
- ACT1 (AT2G37620), actin 1: ChIP-seq (seedling)
- AT2G37650, GRAS family transcription factor: ChIP-seq (seedling)
- AT2G37680, glucose-induced degradation-like protein: ChIP-seq (seedling)
- AT2G37690, phosphoribosylaminoimidazole carboxylase, putative / AIR carboxylase: ChIP-seq (seedling)
- AT2G37890, Mitochondrial substrate carrier family protein: ChIP-seq (seedling)
- emb1513 (AT2G37920), copper ion transmembrane transporter: ChIP-seq (seedling)
- ATMAK3 (AT2G38130), Acyl-CoA N-acyltransferases (NAT) superfamily protein: ChIP-seq (seedling)
- AT2G38160, uncharacterized protein: ChIP-seq (seedling)
- AT2G38255, hypothetical protein (DUF239): ChIP-seq (seedling)
- FAC1 (AT2G38280), AMP deaminase, putative / myoadenylate deaminase: ChIP-seq (seedling)
- PYL4 (AT2G38310), PYR1-like 4: ChIP-seq (seedling)
- AT2G38450, Sel1 repeat protein: ChIP-seq (seedling)
- IREG1 (AT2G38460), iron regulated 1: ChIP-seq (seedling)
- AT2G38465, uncharacterized protein: ChIP-seq (seedling)
- TFIIS (AT2G38560), transcript elongation factor IIS: ChIP-seq (seedling)
- AT2G38610, RNA-binding KH domain-containing protein: ChIP-seq (seedling)
- AT2G38790, uncharacterized protein: ChIP-seq (seedling)
- HTA8 (AT2G38810), histone H2A 8: ChIP-seq (seedling)
- AT2G38820, DNA-directed RNA polymerase subunit beta-beta protein, putative (DUF506): ChIP-seq (seedling)
- AT2G39000, Acyl-CoA N-acyltransferases (NAT) superfamily protein: ChIP-seq (seedling)
- AT2G39100, RING/U-box superfamily protein: ChIP-seq (seedling)
- AT2G39170, MEF2BNB-like protein: ChIP-seq (seedling)
- AT2G39270, P-loop containing nucleoside triphosphate hydrolases superfamily protein: ChIP-seq (seedling)
- AT2G39280, Ypt/Rab-GAP domain of gyp1p superfamily protein: ChIP-seq (seedling)
- PGP1 (AT2G39290), phosphatidylglycerolphosphate synthase 1: ChIP-seq (seedling)
- AT2G39360, Protein kinase superfamily protein: ChIP-seq (seedling)
- AT2G39400, alpha/beta-Hydrolases superfamily protein: ChIP-seq (seedling)
- AT2G39445, Phosphatidylinositol N-acetylglucosaminyltransferase, GPI19/PIG-P subunit: ChIP-seq (seedling)
- MTP11 (AT2G39450), Cation efflux family protein: ChIP-seq (seedling)
- AT2G39580, zinc finger C3H1 domain protein: ChIP-seq (seedling)
- RTFL8 (AT2G39705), ROTUNDIFOLIA like 8: ChIP-seq (seedling)
- AT2G39710, Eukaryotic aspartyl protease family protein: ChIP-seq (seedling)
- RHC2A (AT2G39720), RING-H2 finger C2A: ChIP-seq (seedling)
- AT2G39805, Integral membrane Yip1 family protein: ChIP-seq (seedling)
- HOS1 (AT2G39810), ubiquitin-protein ligase: ChIP-seq (seedling)
- AT2G39910, ARM repeat superfamily protein: ChIP-seq (seedling)
- AT2G39950, flocculation protein: ChIP-seq (seedling)
- AT2G40070, flocculation FLO11-like protein: ChIP-seq (seedling)
- LHCB4.3 (AT2G40100), light harvesting complex photosystem II: ChIP-seq (seedling)
- AT2G40113, Pollen Ole e 1 allergen and extensin family protein: ChIP-seq (seedling)
- GEA6 (AT2G40170), Stress induced protein: ChIP-seq (seedling)
- AT2G40270, Protein kinase family protein: ChIP-seq (seedling)
- AT2G40290, Eukaryotic translation initiation factor 2 subunit 1: ChIP-seq (seedling)
- AT2G40660, Nucleic acid-binding, OB-fold-like protein: ChIP-seq (seedling)
- AT2G40765, uncharacterized protein: ChIP-seq (seedling)
- AT2G40800, import inner membrane translocase subunit: ChIP-seq (seedling)
- ATG18C (AT2G40810), autophagy-like protein: ChIP-seq (seedling)
- AT2G40820, stomatal closure actin-binding-like protein: ChIP-seq (seedling)
- RHC1A (AT2G40830), RING-H2 finger C1A: ChIP-seq (seedling)
- CYSA (AT2G40880), cystatin A: ChIP-seq (seedling)
- BZIP17 (AT2G40950), Basic-leucine zipper (bZIP) transcription factor family protein: ChIP-seq (seedling)
- AT2G41080, pentatricopeptide (PPR) repeat protein: ChIP-seq (seedling)
- AT2G41150, plant/protein: ChIP-seq (seedling)
- BHLH100 (AT2G41240), basic helix-loop-helix protein 100: ChIP-seq (seedling)
- AT2G41312, ncRNA: ChIP-seq (seedling)
- AT2G41380, S-adenosyl-L-methionine-dependent methyltransferases superfamily protein: ChIP-seq (seedling)
- AT2G41440, agamous-like MADS-box protein: ChIP-seq (seedling)
- CKX1 (AT2G41510), cytokinin oxidase/dehydrogenase 1: ChIP-seq (seedling)
- AT2G41550, Rho termination factor: ChIP-seq (seedling)
- AT2G41600, Mitochondrial glycoprotein family protein: ChIP-seq (seedling)
- AT2G41610, uncharacterized protein: ChIP-seq (seedling)
- AT2G41760, amino-terminal glutamine amidohydrolase: ChIP-seq (seedling)
- AT2G41905, uncharacterized protein: ChIP-seq (seedling)
- AT2G41980, Protein with RING/U-box and TRAF-like domain: ChIP-seq (seedling)
- AT2G41990, late embryogenesis abundant protein: ChIP-seq (seedling)
- AT2G42150, DNA-binding bromodomain-containing protein: ChIP-seq (seedling)
- AT2G42190, rho GTPase-activating gacO-like protein: ChIP-seq (seedling)
- SPL9 (AT2G42200), squamosa promoter binding protein-like 9: ChIP-seq (seedling)
- AT2G42310, ESSS subunit of NADH:ubiquinone oxidoreductase (complex I) protein: ChIP-seq (seedling)
- AT2G42320, nucleolar protein gar2-like protein: ChIP-seq (seedling)
- AT2G42330, GC-rich sequence DNA-binding factor-like protein with Tuftelin interacting domain-containing protein: ChIP-seq (seedling)
- AT2G42370, uncharacterized protein: ChIP-seq (seedling)
- BZIP34 (AT2G42380), Basic-leucine zipper (bZIP) transcription factor family protein: ChIP-seq (seedling)
- AT2G42485, ncRNA: ChIP-seq (seedling)
- PP2A-3 (AT2G42500), protein phosphatase 2A-3: ChIP-seq (seedling)
- AT2G42510, survival motor neuron interacting protein: ChIP-seq (seedling)
- AT2G42560, late embryogenesis abundant domain-containing protein / LEA domain-containing protein: ChIP-seq (seedling)
- AT2G42700, vesicle docking protein: ChIP-seq (seedling)
- AT2G42720, FBD, F-box, Skp2-like and Leucine Rich Repeat domains containing protein: ChIP-seq (seedling)
- AT2G42730, F-box/FBD/LRR protein: ChIP-seq (seedling)
- RLP29 (AT2G42800), receptor like protein 29: ChIP-seq (seedling)
- SHP2 (AT2G42830), K-box region and MADS-box transcription factor family protein: ChIP-seq (seedling)
- AT2G43137, ncRNA: ChIP-seq (seedling)
- AT2G43138, ncRNA: ChIP-seq (seedling)
- AT2G43139, ncRNA: ChIP-seq (seedling)
- AT2G43150, Proline-rich extensin-like family protein: ChIP-seq (seedling)
- AT2G43210, Ubiquitin-like superfamily protein: ChIP-seq (seedling)
- AT2G43240, Nucleotide-sugar transporter family protein: ChIP-seq (seedling)
- AT2G43310, Ribosomal L18p/L5e family protein: ChIP-seq (seedling)
- AT2G43320, S-adenosyl-L-methionine-dependent methyltransferases superfamily protein: ChIP-seq (seedling)
- AT2G43340, hypothetical protein (DUF1685): ChIP-seq (seedling)
- BIO2 (AT2G43360), Radical SAM superfamily protein: ChIP-seq (seedling)
- AT2G43370, RNA-binding (RRM/RBD/RNP motifs) family protein: ChIP-seq (seedling)
- AT2G43390, uncharacterized protein: ChIP-seq (seedling)
- AT2G43560, FKBP-like peptidyl-prolyl cis-trans isomerase family protein: ChIP-seq (seedling)
- IQD14 (AT2G43680), IQ-domain 14: ChIP-seq (seedling)
- AT2G43720, FAM136A-like protein (DUF842): ChIP-seq (seedling)
- AT2G43770, Transducin/WD40 repeat-like superfamily protein: ChIP-seq (seedling)
- AT2G43930, Protein kinase superfamily protein: ChIP-seq (seedling)
- AT2G44020, Mitochondrial transcription termination factor family protein: ChIP-seq (seedling)
- AT2G44040, Dihydrodipicolinate reductase, bacterial/plant: ChIP-seq (seedling)
- AT2G44060, Late embryogenesis abundant protein, group 2: ChIP-seq (seedling)
- ARL (AT2G44080), ARGOS-like protein: ChIP-seq (seedling)
- MAP2A (AT2G44180), methionine aminopeptidase 2A: ChIP-seq (seedling)
- AT2G44198, uncharacterized protein: ChIP-seq (seedling)
- AT2G44200, pre-mRNA splicing factor domain-containing protein: ChIP-seq (seedling)
- RAB6A (AT2G44610), Ras-related small GTP-binding family protein: ChIP-seq (seedling)
- WRKY12 (AT2G44745), WRKY family transcription factor: ChIP-seq (seedling)
- UCC2 (AT2G44790), uclacyanin 2: ChIP-seq (seedling)
- AT2G44930, transmembrane protein, putative (DUF247): ChIP-seq (seedling)
- EMB2766 (AT2G45000), structural constituent of nuclear pore: ChIP-seq (seedling)
- AT2G45010, PLAC8 family protein: ChIP-seq (seedling)
- AT2G45023, ncRNA: ChIP-seq (seedling)
- AT2G45030, Translation elongation factor EFG/EF2 protein: ChIP-seq (seedling)
- SAUR36 (AT2G45210), SAUR-like auxin-responsive protein family: ChIP-seq (seedling)
- GCP1 (AT2G45270), glycoprotease 1: ChIP-seq (seedling)
- GRF9 (AT2G45480), growth-regulating factor 9: ChIP-seq (seedling)
- AUR3 (AT2G45490), ataurora3: ChIP-seq (seedling)
- AT2G45500, AAA-type ATPase family protein: ChIP-seq (seedling)
- AT2G45600, alpha/beta-Hydrolases superfamily protein: ChIP-seq (seedling)
- AT2G45685, ncRNA: ChIP-seq (seedling)
- AT2G45720, ARM repeat superfamily protein: ChIP-seq (seedling)
- PMM (AT2G45790), phosphomannomutase: ChIP-seq (seedling)
- PLIM2a (AT2G45800), GATA type zinc finger transcription factor family protein: ChIP-seq (seedling)
- AT2G45810, DEA(D/H)-box RNA helicase family protein: ChIP-seq (seedling)
- AT2G45850, AT hook motif DNA-binding family protein: ChIP-seq (seedling)
- AT2G45860, uncharacterized protein: ChIP-seq (seedling)
- AT2G45870, Bestrophin-like protein: ChIP-seq (seedling)
- BAM7 (AT2G45880), beta-amylase 7: ChIP-seq (seedling)
- TRM13 (AT2G45900), Phosphatidylinositol N-acetyglucosaminlytransferase subunit P-like protein: ChIP-seq (seedling)
- AT2G45920, U-box domain-containing protein: ChIP-seq (seedling)
- ATI1 (AT2G45980), mesoderm induction early response protein: ChIP-seq (seedling)
- BRM (AT2G46020), transcription regulatory protein SNF2: ChIP-seq (seedling)
- AT2G46060, transmembrane protein-like protein: ChIP-seq (seedling)
- AT2G46100, Nuclear transport factor 2 (NTF2) family protein: ChIP-seq (seedling)
- AT2G46150, Late embryogenesis abundant (LEA) hydroxyproline-rich glycoprotein family: ChIP-seq (seedling)
- AT2G46160, RING/U-box superfamily protein: ChIP-seq (seedling)
- AT2G46200, U11/U12 small nuclear ribonucleoprotein: ChIP-seq (seedling)
- SLD2 (AT2G46210), Fatty acid/sphingolipid desaturase: ChIP-seq (seedling)
- TRIP-1 (AT2G46280), TGF-beta receptor interacting protein 1: ChIP-seq (seedling)
- AT2G46320, Mitochondrial substrate carrier family protein: ChIP-seq (seedling)
- JAR1 (AT2G46370), Auxin-responsive GH3 family protein: ChIP-seq (seedling)
- CNGC12 (AT2G46450), cyclic nucleotide-gated channel 12: ChIP-seq (seedling)
- SDH4 (AT2G46505), succinate dehydrogenase subunit 4: ChIP-seq (seedling)
- ARF11 (AT2G46530), auxin response factor 11: ChIP-seq (seedling)
- RS31a (AT2G46610), RNA-binding (RRM/RBD/RNP motifs) family protein: ChIP-seq (seedling)
- AT2G46640, NAD-dependent protein deacetylase HST1-like protein: ChIP-seq (seedling)
- CRK3 (AT2G46700), cysteine-rich RLK (RECEPTOR-like protein kinase) 3: ChIP-seq (seedling)
- AT2G46780, RNA-binding (RRM/RBD/RNP motifs) family protein: ChIP-seq (seedling)
- PRR9 (AT2G46790), pseudo-response regulator 9: ChIP-seq (seedling)
- DUF4 (AT2G46840), hypothetical protein (DOMAIN OF UNKNOWN FUNCTION 724 4): ChIP-seq (seedling)
- AT2G46850, Protein kinase superfamily protein: ChIP-seq (seedling)
- AT2G46890, 3-oxo-5-alpha-steroid 4-dehydrogenase (DUF1295): ChIP-seq (seedling)
- AT2G46910, Plastid-lipid associated protein PAP / fibrillin family protein: ChIP-seq (seedling)
- CYP709B2 (AT2G46950), cytochrome P450, family 709, subfamily B, polypeptide 2: ChIP-seq (seedling)
- ASY3 (AT2G46980), asynaptic protein: ChIP-seq (seedling)
- IAA20 (AT2G46990), indole-3-acetic acid inducible 20: ChIP-seq (seedling)
- MIR408 (AT2G47015), ncRNA: ChIP-seq (seedling)
- ARF1A1C (AT2G47170), Ras-related small GTP-binding family protein: ChIP-seq (seedling)
- GolS1 (AT2G47180), galactinol synthase 1: ChIP-seq (seedling)
- AT2G47370, Calcium-dependent phosphotriesterase superfamily protein: ChIP-seq (seedling)
- MYB12 (AT2G47460), myb domain protein 12: ChIP-seq (seedling)
- AT2G47630, alpha/beta-Hydrolases superfamily protein: ChIP-seq (seedling)
- AT2G47680, zinc finger (CCCH type) helicase family protein: ChIP-seq (seedling)
- TSPO (AT2G47770), TSPO(outer membrane tryptophan-rich sensory protein)-like protein: ChIP-seq (seedling)
- CRR6 (AT2G47910), chlororespiratory reduction 6: ChIP-seq (seedling)
- AT2G48000, Pentatricopeptide repeat (PPR) superfamily protein: ChIP-seq (seedling)
- AT2G48060, piezo-type mechanosensitive ion channel component: ChIP-seq (seedling)
- AT2G48080, oxidoreductase, 2OG-Fe(II) oxygenase family protein: ChIP-seq (seedling)
- AT3G01010, UDP-glucose/GDP-mannose dehydrogenase family protein: ChIP-seq (seedling)
- AT3G01142, ncRNA: ChIP-seq (seedling)
- RP2 (AT3G01200), PPDK regulatory protein 2: ChIP-seq (seedling)
- AT3G01210, RNA-binding (RRM/RBD/RNP motifs) family protein: ChIP-seq (seedling)
- AT3G01340, Transducin/WD40 repeat-like superfamily protein: ChIP-seq (seedling)
- VMA10 (AT3G01390), vacuolar membrane ATPase 10: ChIP-seq (seedling)
- AT3G01435, uncharacterized protein: ChIP-seq (seedling)
- AT3G01490, Protein kinase superfamily protein: ChIP-seq (seedling)
- AT3G01572, uncharacterized protein: ChIP-seq (seedling)
- NAC044 (AT3G01600), NAC domain containing protein 44: ChIP-seq (seedling)
- AT3G01620, beta-1,4-N-acetylglucosaminyltransferase family protein: ChIP-seq (seedling)
- AT3G01630, Major facilitator superfamily protein: ChIP-seq (seedling)
- RGLG1 (AT3G01650), RING domain ligase1: ChIP-seq (seedling)
- AT3G01790, Ribosomal protein L13 family protein: ChIP-seq (seedling)
- AT3G01800, Ribosome recycling factor: ChIP-seq (seedling)
- AT3G01810, EEIG1/EHBP1 protein amino-terminal domain protein: ChIP-seq (seedling)
- AT3G01820, P-loop containing nucleoside triphosphate hydrolases superfamily protein: ChIP-seq (seedling)
- AT3G01920, DHBP synthase RibB-like alpha/beta domain-containing protein: ChIP-seq (seedling)
- WRKY45 (AT3G01970), WRKY DNA-binding protein 45: ChIP-seq (seedling)
- AT3G02010, Pentatricopeptide repeat (PPR) superfamily protein: ChIP-seq (seedling)
- SRG3 (AT3G02040), senescence-related gene 3: ChIP-seq (seedling)
- AT3G02190, Ribosomal protein L39 family protein: ChIP-seq (seedling)
- AT3G02270, Trimeric LpxA-like enzyme: ChIP-seq (seedling)
- SEP2 (AT3G02310), K-box region and MADS-box transcription factor family protein: ChIP-seq (seedling)
- AT3G02320, N2,N2-dimethylguanosine tRNA methyltransferase: ChIP-seq (seedling)
- AT3G02370, tRNA-splicing endonuclease subunit: ChIP-seq (seedling)
- AT3G02390, uncharacterized protein: ChIP-seq (seedling)
- AT3G02460, Ypt/Rab-GAP domain of gyp1p superfamily protein: ChIP-seq (seedling)
- AT3G02480, Late embryogenesis abundant protein (LEA) family protein: ChIP-seq (seedling)
- AT3G02530, TCP-1/cpn60 chaperonin family protein: ChIP-seq (seedling)
- LBD41 (AT3G02550), LOB domain-containing protein 41: ChIP-seq (seedling)
- AT3G02630, Plant stearoyl-acyl-carrier-protein desaturase family protein: ChIP-seq (seedling)
- AT3G02640, uncharacterized protein: ChIP-seq (seedling)
- EMB2768 (AT3G02660), Tyrosyl-tRNA synthetase, class Ib, bacterial/mitochondrial: ChIP-seq (seedling)
- AT3G02700, NC domain-containing protein-like protein: ChIP-seq (seedling)
- AT3G02710, ARM repeat superfamily protein: ChIP-seq (seedling)
- DJ1D (AT3G02720), Class I glutamine amidotransferase-like superfamily protein: ChIP-seq (seedling)
- AT3G02770, Ribonuclease E inhibitor RraA/Dimethylmenaquinone methyltransferase: ChIP-seq (seedling)
- IPP2 (AT3G02780), isopentenyl pyrophosphate:dimethylallyl pyrophosphate isomerase 2: ChIP-seq (seedling)
- ZFN1 (AT3G02830), zinc finger protein 1: ChIP-seq (seedling)
- AT3G02832, ncRNA: ChIP-seq (seedling)
- AT3G02860, zinc ion binding protein: ChIP-seq (seedling)
- VTC4 (AT3G02870), Inositol monophosphatase family protein: ChIP-seq (seedling)
- MCC1 (AT3G02980), MEIOTIC CONTROL OF CROSSOVERS1: ChIP-seq (seedling)
- AT3G03150, uncharacterized protein: ChIP-seq (seedling)
- AT3G03160, B-cell receptor-associated-like protein: ChIP-seq (seedling)
- AT3G03170, uncharacterized protein: ChIP-seq (seedling)
- GSTF11 (AT3G03190), glutathione S-transferase F11: ChIP-seq (seedling)
- AT3G03210, Pmr5/Cas1p GDSL/SGNH-like acyl-esterase family protein: ChIP-seq (seedling)
- AT3G03460, mediator of RNA polymerase II transcription subunit-like protein: ChIP-seq (seedling)
- NPC5 (AT3G03540), non-specific phospholipase C5: ChIP-seq (seedling)
- AT3G03590, SWIB/MDM2 domain superfamily protein: ChIP-seq (seedling)
- BGLU25 (AT3G03640), beta glucosidase 25: ChIP-seq (seedling)
- AT3G03680, C2 calcium/lipid-binding plant phosphoribosyltransferase family protein: ChIP-seq (seedling)
- BPM4 (AT3G03740), BTB-POZ and MATH domain 4: ChIP-seq (seedling)
- AT3G03790, ankyrin repeat family protein / regulator of chromosome condensation (RCC1) family protein: ChIP-seq (seedling)
- SYP131 (AT3G03800), syntaxin of plants 131: ChIP-seq (seedling)
- EDA30 (AT3G03810), O-fucosyltransferase family protein: ChIP-seq (seedling)
- AT3G03852, tRNA-Trp: ChIP-seq (seedling)
- AT3G03870, uncharacterized protein: ChIP-seq (seedling)
- AT3G04040, uncharacterized protein: ChIP-seq (seedling)
- AT3G04130, Tetratricopeptide repeat (TPR)-like superfamily protein: ChIP-seq (seedling)
- emb2458 (AT3G04340), FtsH extracellular protease family: ChIP-seq (seedling)
- AT3G04360, Calcium-dependent lipid-binding (CaLB domain) family protein: ChIP-seq (seedling)
- AT3G04470, Ankyrin repeat family protein: ChIP-seq (seedling)
- LSH2 (AT3G04510), LIGHT-DEPENDENT SHORT HYPOCOTYLS-like protein (DUF640): ChIP-seq (seedling)
- IAA16 (AT3G04730), indoleacetic acid-induced protein 16: ChIP-seq (seedling)
- AT3G04760, Pentatricopeptide repeat (PPR-like) superfamily protein: ChIP-seq (seedling)
- AT3G04830, Protein prenylyltransferase superfamily protein: ChIP-seq (seedling)
- AT3G04920, Ribosomal protein S24e family protein: ChIP-seq (seedling)
- AT3G04930, DNA-binding storekeeper protein-related transcriptional regulator: ChIP-seq (seedling)
- ACP1 (AT3G05020), acyl carrier protein 1: ChIP-seq (seedling)
- AT3G05050, Protein kinase superfamily protein: ChIP-seq (seedling)
- GID1A (AT3G05120), alpha/beta-Hydrolases superfamily protein: ChIP-seq (seedling)
- AT3G05260, NAD(P)-binding Rossmann-fold superfamily protein: ChIP-seq (seedling)
- ALY2 (AT3G05380), ALWAYS EARLY 2: ChIP-seq (seedling)
